hmgb1a (ZFIN:ZDB-GENE-030131-341)
GO-CAM causal activity model. Organism: Danio rerio.

Annotated activities:
- hmgb1a acts causally upstream of or within forebrain development [PMID 21527633]
- hmgb1a acts causally upstream of or within axon regeneration [PMID 23996344]
- hmgb1a acts causally upstream of or within regeneration [PMID 23996344]
- hmgb1a acts causally upstream of or within response to cold [PMID 18805806]
Other statements:
- hmgb1a (located in plasma membrane) [PMID 21527633]